Streptomycin biosynthesis in Clostridium luticellarii
Subsystem of Scott2024 - Genome-scale metabolic model of Clostridium luticellarii (BioModels MODEL2411260001), a genome-scale metabolic model of Clostridium luticellarii. It holds 5 reactions and 5 genes.
The model assigns no subsystems; reactions are grouped by the KEGG pathway of their KEGG reaction, so a group may be only a fragment of its pathway.

- DTTP + D-Glucose 1-phosphate + H+ => DTDPglucose + Diphosphate in the cytosol. Glucose-1-phosphate thymidylyltransferase (EC 2.7.7.24), encoded by CLJU_RS02620 [PRR81493.1].
- ATP + D-Glucose => ADP + D-Glucose 6-phosphate + H+ in the cytosol. Hexokinase (D-glucose:ATP) (EC 2.7.1.1, 2.7.1.2), encoded by CLJU_RS10220 [PRR81549.1].
- D-Glucose 1-phosphate <=> D-Glucose 6-phosphate in the cytosol. Phosphoglucomutase (EC 5.4.2.2, 5.4.2.8, 5.4.2.5), encoded by CLJU_RS19260 [PRR84694.1].
- DTDP-4-dehydro-6-deoxy-D-glucose => DTDP-4-dehydro-6-deoxy-L-mannose in the cytosol. DTDP-4-dehydrorhamnose 3,5-epimerase (EC 5.1.3.13), encoded by CLJU_RS02745 [PRR81491.1].
- DTDP-4-dehydro-6-deoxy-L-mannose + H+ + Nicotinamide adenine dinucleotide phosphate - reduced => DTDP-L-rhamnose + Nicotinamide adenine dinucleotide phosphate in the cytosol. DTDP-4-dehydrorhamnose reductase (EC 1.1.1.133), encoded by CLJU_RS02625 [PRR81492.1].

Genes: CLJU_RS02620, CLJU_RS10220, CLJU_RS19260, CLJU_RS02745, CLJU_RS02625